Type: protein
Organism: Homo sapiens

Curated causal relations that act on it:
- FOXJ1 (Forkhead box protein J1) increases the expression of [this protein] by transcriptional regulation.
  Evidence (PMID 23822649; Homo sapiens, basal cell): FOXJ1 expression in basal cells induced the expression of a panel of cilia-associated genes, including centrin 2 (CETN2); dynein, axonemal, heavy chain 11 (DNAH11); dynein, axonemal, intermediate chain 1 ([this protein]); dynein, axonemal, light intermediate chain 1 (DNALI1); EF-hand domain, C-terminal, containing 1 (EFHC1); sperm associated antigen 6 (SPAG6); tektin 1 (TEKT1), TEKT2 and tubulin, alpha 1a (TUBA1A; Figure 3C and Additional file 2: Table S1).

Regulated entity: DNAI1
Identifier: Q9UI46
Protein name: Dynein axonemal intermediate chain 1